Bortezomib
Mus musculus, Comparative Toxicogenomics Database, MeSH D000069286

Bortezomib results in increased expression of protein:
- Mcl1, Ripk1, Ripk3 (PMID 26769846)
- Atf4, Ddit3 (PMID 15509775)
- Nos1, Trib3 (PMID 30482226)
- Atf3 (PMID 20830808)
- Usp5 (PMID 30552955)

Bortezomib results in increased expression of mRNA:
- Ccl3, Cxcl2 (PMID 20830808)
- Ddit3, Hspa5 (PMID 15509775)

Bortezomib results in decreased expression of mRNA:
- Egr2, Mpz (PMID 20830808)
- Abcb1a (PMID 30482226)

Bortezomib results in increased cleavage of protein:
- Casp3, Parp1 (PMID 29384525)
- Casp12 (PMID 15509775)

Bortezomib results in decreased activity of protein:
- Alad (PMID 25352650)
- Upp1 (PMID 16397116)

Bortezomib results in increased phosphorylation of protein:
- Eif2ak3 (PMID 15509775)
- Eif2s1 (PMID 21090173)

Bortezomib results in decreased degradation of protein:
- Cacna1h (PMID 30552955)

Bortezomib results in increased expression of protein alternative form:
- Cebpb (PMID 30482226)

Bortezomib results in decreased expression of protein:
- Mbp (PMID 40112248)

Bortezomib results in increased expression of protein modified form:
- Rps6 (PMID 29384525)

Interactions in context:
- Bortezomib promotes the reaction [Chloroquine results in decreased expression of ABCB1A mRNA] (PMID 30482226)
- Bortezomib promotes the reaction [Chloroquine results in decreased expression of and results in increased nitrosation of ABCB1A protein] (PMID 30482226)
- Bortezomib results in decreased expression of and results in increased nitrosation of ABCB1A protein (PMID 30482226)
- CEBPB protein alternative form promotes the reaction [[Chloroquine co-treated with Bortezomib] results in decreased expression of ABCB1A protein] (PMID 30482226)
- [Chloroquine co-treated with Bortezomib] results in decreased expression of ABCB1A protein (PMID 30482226)
- Chloroquine promotes the reaction [Bortezomib results in decreased expression of ABCB1A mRNA] (PMID 30482226)
- Chloroquine promotes the reaction [Bortezomib results in decreased expression of and results in increased nitrosation of ABCB1A protein] (PMID 30482226)
- Doxorubicin promotes the reaction [CEBPB protein alternative form promotes the reaction [[Chloroquine co-treated with Bortezomib] results in decreased expression of ABCB1A protein]] (PMID 30482226)
- Curcumin inhibits the reaction [Bortezomib results in decreased activity of ALAD protein] (PMID 25352650)
- 1,2-Dihydroxybenzene-3,5-Disulfonic Acid Disodium Salt inhibits the reaction [Bortezomib results in increased expression of ATF4 protein] (PMID 15509775)
- ATG5 gene mutant form inhibits the reaction [Bortezomib results in increased cleavage of and results in increased activity of CASP3 protein] (PMID 22842577)
- ATG5 gene mutant form inhibits the reaction [HRAS protein promotes the reaction [Bortezomib results in increased cleavage of and results in increased activity of CASP3 protein]] (PMID 22842577)
- BAK1 protein results in increased susceptibility to [Bortezomib co-treated with TNFSF10 protein] (PMID 12902978)
- BRCA1 gene mutant form results in increased susceptibility to Bortezomib (PMID 25522274)
- BRCA1 protein inhibits the reaction [BRCA1 gene mutant form results in increased susceptibility to Bortezomib] (PMID 25522274, 25522274)
- CEBPB protein alternative form promotes the reaction [[Chloroquine co-treated with Bortezomib] results in increased expression of CALR protein] (PMID 30482226)
- [Chloroquine co-treated with Bortezomib] results in increased expression of CALR protein (PMID 30482226)
- Doxorubicin promotes the reaction [CEBPB protein alternative form promotes the reaction [[Chloroquine co-treated with Bortezomib] results in increased expression of CALR protein]] (PMID 30482226)
- 1,3-dihydroxy-4,4,5,5-tetramethyl-2-(4-carboxyphenyl)tetrahydroimidazole inhibits the reaction [Bortezomib results in increased cleavage of CASP3 protein] (PMID 30482226)
- 1,3-dihydroxy-4,4,5,5-tetramethyl-2-(4-carboxyphenyl)tetrahydroimidazole inhibits the reaction [[Chloroquine co-treated with Bortezomib] results in increased cleavage of CASP3 protein] (PMID 30482226)
- 1-(4-(4-propionylpiperazin-1-yl)-3-(trifluoromethyl)phenyl)-9-(quinolin-3-yl)benzo(h)(1,6)naphthyridin-2(1H)-one inhibits the reaction [[Bortezomib co-treated with Chloroquine] results in increased cleavage of CASP3 protein] (PMID 30482226)
- Betulinic Acid inhibits the reaction [Bortezomib results in increased cleavage of CASP3 protein] (PMID 30482226)
- Betulinic Acid inhibits the reaction [[Chloroquine co-treated with Bortezomib] results in increased cleavage of CASP3 protein] (PMID 30482226)
- [Bortezomib co-treated with Chloroquine] results in increased cleavage of CASP3 protein (PMID 30482226)
- Bortezomib results in increased cleavage of and results in increased activity of CASP3 protein (PMID 22842577)
- CEBPB protein alternative form promotes the reaction [[Chloroquine co-treated with Bortezomib] results in increased cleavage of CASP3 protein] (PMID 30482226)
- [Chloroquine co-treated with Bortezomib] results in increased cleavage of CASP3 protein (PMID 30482226)
- Doxorubicin promotes the reaction [[Bortezomib co-treated with Chloroquine] results in increased cleavage of CASP3 protein] (PMID 30482226)
- Doxorubicin promotes the reaction [Bortezomib results in increased cleavage of CASP3 protein] (PMID 30482226)
- Doxorubicin promotes the reaction [CEBPB protein alternative form promotes the reaction [[Chloroquine co-treated with Bortezomib] results in increased cleavage of CASP3 protein]] (PMID 30482226)
- HRAS protein promotes the reaction [Bortezomib results in increased cleavage of and results in increased activity of CASP3 protein] (PMID 22842577)
- Nitroprusside promotes the reaction [Bortezomib results in increased cleavage of CASP3 protein] (PMID 30482226)
- Nitroprusside promotes the reaction [[Chloroquine co-treated with Bortezomib] results in increased cleavage of CASP3 protein] (PMID 30482226)
- [SCIO-469 co-treated with Bortezomib] results in increased activity of CASP3 protein (PMID 16617327)
- 1,3-dihydroxy-4,4,5,5-tetramethyl-2-(4-carboxyphenyl)tetrahydroimidazole inhibits the reaction [[Chloroquine co-treated with Bortezomib] results in increased expression of CEBPB protein alternative form] (PMID 30482226)
- 1-(4-(4-propionylpiperazin-1-yl)-3-(trifluoromethyl)phenyl)-9-(quinolin-3-yl)benzo(h)(1,6)naphthyridin-2(1H)-one inhibits the reaction [[Bortezomib co-treated with Chloroquine] results in increased expression of CEBPB protein alternative form] (PMID 30482226)
- Betulinic Acid inhibits the reaction [Bortezomib results in increased expression of CEBPB protein alternative form] (PMID 30482226)
- Betulinic Acid inhibits the reaction [[Chloroquine co-treated with Bortezomib] results in increased expression of CEBPB protein alternative form] (PMID 30482226)
- CEBPB protein alternative form promotes the reaction [[Chloroquine co-treated with Bortezomib] results in increased expression of DDIT3 protein] (PMID 30482226)
- CEBPB protein alternative form promotes the reaction [[Chloroquine co-treated with Bortezomib] results in increased expression of IFNG protein] (PMID 30482226)
- CEBPB protein alternative form promotes the reaction [[Chloroquine co-treated with Bortezomib] results in increased expression of MKI67 protein] (PMID 30482226)
- [Chloroquine co-treated with Bortezomib] results in increased expression of CEBPB protein alternative form (PMID 30482226)
- Doxorubicin promotes the reaction [Bortezomib results in increased expression of CEBPB protein alternative form] (PMID 30482226)
- Doxorubicin promotes the reaction [CEBPB protein alternative form promotes the reaction [[Chloroquine co-treated with Bortezomib] results in increased expression of DDIT3 protein]] (PMID 30482226)
- Doxorubicin promotes the reaction [CEBPB protein alternative form promotes the reaction [[Chloroquine co-treated with Bortezomib] results in increased expression of IFNG protein]] (PMID 30482226)
- Doxorubicin promotes the reaction [CEBPB protein alternative form promotes the reaction [[Chloroquine co-treated with Bortezomib] results in increased expression of MKI67 protein]] (PMID 30482226)
- Doxorubicin promotes the reaction [[Chloroquine co-treated with Bortezomib] results in increased expression of CEBPB protein alternative form] (PMID 30482226)
- Bortezomib inhibits the reaction [Fluorouracil results in increased expression of CXCL1 mRNA] (PMID 27194111)
- Bortezomib inhibits the reaction [Fluorouracil results in increased expression of CXCL2 mRNA] (PMID 27194111)
- 1,2-Dihydroxybenzene-3,5-Disulfonic Acid Disodium Salt inhibits the reaction [Bortezomib results in increased expression of DDIT3 protein] (PMID 15509775)
- 1,3-dihydroxy-4,4,5,5-tetramethyl-2-(4-carboxyphenyl)tetrahydroimidazole inhibits the reaction [[Chloroquine co-treated with Bortezomib] results in increased expression of DDIT3 protein] (PMID 30482226)
- 1-(4-(4-propionylpiperazin-1-yl)-3-(trifluoromethyl)phenyl)-9-(quinolin-3-yl)benzo(h)(1,6)naphthyridin-2(1H)-one inhibits the reaction [[Bortezomib co-treated with Chloroquine] results in increased expression of DDIT3 protein] (PMID 30482226)
- Betulinic Acid inhibits the reaction [Bortezomib results in increased expression of DDIT3 protein] (PMID 30482226)
- Betulinic Acid inhibits the reaction [[Chloroquine co-treated with Bortezomib] results in increased expression of DDIT3 protein] (PMID 30482226)
- [Bortezomib co-treated with Chloroquine] results in increased expression of DDIT3 protein (PMID 30482226)
- Bortezomib inhibits the reaction [1,2-dithiol-3-thione inhibits the reaction [Tunicamycin results in increased expression of DDIT3 mRNA]] (PMID 22959925)
- [Chloroquine co-treated with Bortezomib] results in increased expression of DDIT3 protein (PMID 30482226)
- Doxorubicin promotes the reaction [[Bortezomib co-treated with Chloroquine] results in increased expression of DDIT3 protein] (PMID 30482226)
- Doxorubicin promotes the reaction [Bortezomib results in increased expression of DDIT3 protein] (PMID 30482226)
- Nitroprusside inhibits the reaction [Bortezomib results in increased expression of DDIT3 protein] (PMID 30482226)
- Nitroprusside inhibits the reaction [[Chloroquine co-treated with Bortezomib] results in increased expression of DDIT3 protein] (PMID 30482226)
- Bortezomib inhibits the reaction [1,2-dithiol-3-thione inhibits the reaction [Tunicamycin results in increased expression of EIF2AK3 mRNA]] (PMID 22959925)
- Bortezomib inhibits the reaction [lipopolysaccharide A results in increased expression of GADD45B mRNA] (PMID 15797874)
- [Chloroquine co-treated with Bortezomib] results in increased expression of IFNG protein (PMID 30482226)
- Bortezomib inhibits the reaction [[Chloroquine co-treated with lipopolysaccharide, E coli O55-B5] results in increased secretion of IL6 protein] (PMID 28134560)
- Bortezomib inhibits the reaction [lipopolysaccharide, E coli O55-B5 results in increased secretion of IL6 protein] (PMID 28134560)
- Gallic Acid inhibits the reaction [Bortezomib results in decreased expression of MBP protein] (PMID 40112248)
- Bortezomib inhibits the reaction [Acetaminophen results in decreased expression of MCL1 protein] (PMID 25752611)
- [Chloroquine co-treated with Bortezomib] results in increased expression of MKI67 protein (PMID 30482226)
- Betulinic Acid inhibits the reaction [Bortezomib results in increased expression of NOS1 protein] (PMID 30482226)
- Bortezomib inhibits the reaction [Lipopolysaccharides results in increased expression of SAA1 mRNA] (PMID 15944321)
- Bortezomib inhibits the reaction [lipopolysaccharide, E coli O55-B5 results in increased secretion of TNF protein] (PMID 28134560)
- Bortezomib inhibits the reaction [TNF protein results in increased activity of UPP1 protein] (PMID 16397116)
- Bortezomib inhibits the reaction [TNF protein results in increased expression of UPP1 mRNA] (PMID 16397116)
- 1,3-dihydroxy-4,4,5,5-tetramethyl-2-(4-carboxyphenyl)tetrahydroimidazole inhibits the reaction [[Chloroquine co-treated with Bortezomib] results in increased expression of TRIB3 protein] (PMID 30482226)
- 1-(4-(4-propionylpiperazin-1-yl)-3-(trifluoromethyl)phenyl)-9-(quinolin-3-yl)benzo(h)(1,6)naphthyridin-2(1H)-one inhibits the reaction [[Bortezomib co-treated with Chloroquine] results in increased expression of TRIB3 protein] (PMID 30482226)
- Betulinic Acid inhibits the reaction [Bortezomib results in increased expression of TRIB3 protein] (PMID 30482226)
- Betulinic Acid inhibits the reaction [[Chloroquine co-treated with Bortezomib] results in increased expression of TRIB3 protein] (PMID 30482226)
- [Bortezomib co-treated with Chloroquine] results in increased expression of TRIB3 protein (PMID 30482226)
- Doxorubicin promotes the reaction [[Bortezomib co-treated with Chloroquine] results in increased expression of TRIB3 protein] (PMID 30482226)
- Doxorubicin promotes the reaction [Bortezomib results in increased expression of TRIB3 protein] (PMID 30482226)
- Nitroprusside promotes the reaction [Bortezomib results in increased expression of TRIB3 protein] (PMID 30482226)
- Nitroprusside promotes the reaction [[Chloroquine co-treated with Bortezomib] results in increased expression of TRIB3 protein] (PMID 30482226)
- [SCIO-469 co-treated with Bortezomib] results in increased expression of TRP53 protein (PMID 16617327)

Effects on cell and tissue processes:
- Acetylcysteine inhibits the reaction [Bortezomib promotes the reaction [NSC 680410 results in increased apoptotic process]], in Bone Marrow, Cell Line (PMID 16481037)
- ATG5 gene mutant form inhibits the reaction [Bortezomib results in increased apoptotic process], in Embryonic Structures, Fibroblasts, Cell Line (PMID 22842577)
- ATG5 gene mutant form inhibits the reaction [HRAS protein promotes the reaction [Bortezomib results in increased apoptotic process]], in Embryonic Structures, Fibroblasts, Cell Line (PMID 22842577)
- Bortezomib promotes the reaction [Arsenic Trioxide results in increased apoptotic process], in Myocytes, Cardiac, Cell Line (PMID 24801902)
- Bortezomib promotes the reaction [NSC 680410 results in increased apoptotic process], in Bone Marrow, Cell Line (PMID 16481037)
- Bortezomib results in increased apoptotic process, in T-Lymphocytes (PMID 20418448)
- Bortezomib results in increased apoptotic process, in Lung, Epithelial Cells, Cell Line, Tumor (PMID 18542898)
- Bortezomib results in increased apoptotic process, in Embryonic Structures, Fibroblasts, Cell Line (PMID 22842577)
- HRAS protein promotes the reaction [Bortezomib results in increased apoptotic process], in Embryonic Structures, Fibroblasts, Cell Line (PMID 22842577)
- [TNFSF10 protein co-treated with Bortezomib] results in increased apoptotic process, in Embryo, Mammalian, Fibroblasts, Cell Line (PMID 12902978)
- Bortezomib results in decreased axon development, in Sciatic Nerve (PMID 40112248)
- Gallic Acid inhibits the reaction [Bortezomib results in decreased axon development], in Sciatic Nerve (PMID 40112248)
- Bortezomib results in increased calcium ion transmembrane transport via low voltage-gated calcium channel, in Ganglia, Spinal, Neurons, Hybrid Cells, Cell Line (PMID 30552955)
- Bortezomib promotes the reaction [gambogic acid results in increased cell death], in Hepatocytes, Cell Line, Tumor (PMID 24291039)
- Bortezomib results in increased cell death, in Embryo, Mammalian, Fibroblasts (PMID 15509775)
- Bortezomib results in increased cell death, in Hepatocytes, Cell Line, Tumor (PMID 24291039)
- gambogic acid promotes the reaction [Bortezomib results in increased cell death], in Hepatocytes, Cell Line, Tumor (PMID 24291039)
- CALR protein affects the reaction [Doxorubicin promotes the reaction [[Chloroquine co-treated with Bortezomib] results in decreased cell growth]], in Mammary Glands, Animal, Cell Line, Tumor (PMID 30482226)
- CEBPB protein alternative form promotes the reaction [[Chloroquine co-treated with Bortezomib] results in decreased cell growth], in Mammary Glands, Animal, Cell Line, Tumor (PMID 30482226)
- [Chloroquine co-treated with Bortezomib] results in decreased cell growth, in Mammary Glands, Animal, Cell Line, Tumor (PMID 30482226)
- Doxorubicin promotes the reaction [CEBPB protein alternative form promotes the reaction [[Chloroquine co-treated with Bortezomib] results in decreased cell growth]], in Mammary Glands, Animal, Cell Line, Tumor (PMID 30482226)
- Doxorubicin promotes the reaction [[Chloroquine co-treated with Bortezomib] results in decreased cell growth], in Mammary Glands, Animal, Cell Line, Tumor (PMID 30482226)
- Bortezomib promotes the reaction [gambogic acid results in decreased cell population proliferation], in Hepatocytes, Cell Line, Tumor (PMID 24291039)
- Bortezomib results in decreased cell population proliferation, in Blood, Cell Line, Tumor (PMID 24389365)
- Bortezomib results in decreased cell population proliferation, in Hepatocytes, Cell Line, Tumor (PMID 24291039)
- Bortezomib results in decreased cell population proliferation, in Blood (PMID 24389365)
- CEBPB protein alternative form promotes the reaction [[Chloroquine co-treated with Bortezomib] results in decreased cell population proliferation], in Mammary Glands, Animal, Cell Line, Tumor (PMID 30482226)
- [Chloroquine co-treated with Bortezomib] results in decreased cell population proliferation, in Mammary Glands, Animal, Cell Line, Tumor (PMID 30482226)
- Doxorubicin promotes the reaction [CEBPB protein alternative form promotes the reaction [[Chloroquine co-treated with Bortezomib] results in decreased cell population proliferation]], in Mammary Glands, Animal, Cell Line, Tumor (PMID 30482226)
- gambogic acid affects the reaction [Bortezomib results in decreased cell population proliferation], in Hepatocytes, Cell Line, Tumor (PMID 24291039)
- gambogic acid promotes the reaction [Bortezomib results in decreased cell population proliferation], in Hepatocytes, Cell Line, Tumor (PMID 24291039)
- PTH protein modified form inhibits the reaction [Bortezomib results in decreased cell population proliferation], in Blood (PMID 24389365)
- PTH protein modified form inhibits the reaction [Bortezomib results in decreased cell population proliferation], in Blood, Cell Line, Tumor (PMID 24389365)
- [Bortezomib co-treated with Chloroquine] promotes the reaction [Doxorubicin results in decreased cellular metabolic process], in Mammary Glands, Animal, Cell Line, Tumor (PMID 30482226)
- Bortezomib results in decreased cellular metabolic process, in RAW 264.7 Cells (PMID 28134560)
- [Chloroquine co-treated with Bortezomib] results in decreased cellular metabolic process, in Mammary Glands, Animal, Cell Line, Tumor (PMID 30482226)
- Bortezomib results in decreased chemical synaptic transmission, in Tail, Neurons (PMID 40112248)
- Gallic Acid inhibits the reaction [Bortezomib results in decreased chemical synaptic transmission], in Tail, Neurons (PMID 40112248)
- CEBPB protein alternative form promotes the reaction [[Chloroquine co-treated with Bortezomib] results in increased dendritic cell migration], in Mammary Glands, Animal, Cell Line, Tumor (PMID 30482226)
- [Chloroquine co-treated with Bortezomib] results in increased dendritic cell migration, in Mammary Glands, Animal, Cell Line, Tumor (PMID 30482226)
- Doxorubicin promotes the reaction [CEBPB protein alternative form promotes the reaction [[Chloroquine co-treated with Bortezomib] results in increased dendritic cell migration]], in Mammary Glands, Animal, Cell Line, Tumor (PMID 30482226)
- Bortezomib results in decreased detection of mechanical stimulus involved in sensory perception of pain, in Foot, Tail (PMID 40112248)
- Gallic Acid inhibits the reaction [Bortezomib results in decreased detection of mechanical stimulus involved in sensory perception of pain], in Foot, Tail (PMID 40112248)
- [Bortezomib co-treated with Chloroquine] results in increased doxorubicin transport, in Mammary Glands, Animal, Cell Line, Tumor (PMID 30482226)
- [[Bortezomib co-treated with Chloroquine] results in increased doxorubicin transport] which results in increased import of Doxorubicin, in Mammary Glands, Animal, Cell Line, Tumor (PMID 30482226)
- Bortezomib affects hemoglobin metabolic process, in Erythrocytes (PMID 25352650)
- Curcumin inhibits the reaction [Bortezomib affects hemoglobin metabolic process], in Erythrocytes (PMID 25352650)
- Bortezomib results in increased leukocyte mediated cytotoxicity, in Killer Cells, Natural (PMID 19202127)
- PRF1 protein affects the reaction [Bortezomib results in increased leukocyte mediated cytotoxicity], in Killer Cells, Natural (PMID 19202127)
- Bortezomib results in increased negative regulation of G0 to G1 transition, in Pancreas, Cell Line, Tumor (PMID 29384525)
- Bortezomib promotes the reaction [Chloroquine results in increased nitric oxide biosynthetic process], in Mammary Glands, Animal, Cell Line, Tumor (PMID 30482226)
- Bortezomib promotes the reaction [[Chloroquine results in increased nitric oxide biosynthetic process] which results in increased abundance of Nitric Oxide], in Mammary Glands, Animal, Cell Line, Tumor (PMID 30482226)
- Bortezomib results in increased nitric oxide biosynthetic process, in Mammary Glands, Animal, Cell Line, Tumor (PMID 30482226)
- [Bortezomib results in increased nitric oxide biosynthetic process] which results in increased abundance of Nitric Oxide, in Mammary Glands, Animal, Cell Line, Tumor (PMID 30482226)
- Chloroquine promotes the reaction [Bortezomib results in increased nitric oxide biosynthetic process], in Mammary Glands, Animal, Cell Line, Tumor (PMID 30482226)
- Chloroquine promotes the reaction [[Bortezomib results in increased nitric oxide biosynthetic process] which results in increased abundance of Nitric Oxide], in Mammary Glands, Animal, Cell Line, Tumor (PMID 30482226)
- Bortezomib promotes the reaction [Chloroquine results in increased nitric-oxide synthase activity], in Mammary Glands, Animal, Cell Line, Tumor (PMID 30482226)
- Bortezomib results in increased nitric-oxide synthase activity, in Mammary Glands, Animal, Cell Line, Tumor (PMID 30482226)
- Chloroquine promotes the reaction [Bortezomib results in increased nitric-oxide synthase activity], in Mammary Glands, Animal, Cell Line, Tumor (PMID 30482226)
- Bortezomib results in decreased peripheral nervous system myelin maintenance, in Sciatic Nerve, Myelin Sheath (PMID 40112248)
- Gallic Acid inhibits the reaction [Bortezomib results in decreased peripheral nervous system myelin maintenance], in Sciatic Nerve, Myelin Sheath (PMID 40112248)
- Acetylcysteine inhibits the reaction [Bortezomib promotes the reaction [NSC 680410 results in increased response to oxidative stress]], in Bone Marrow, Cell Line (PMID 16481037)
- Bortezomib promotes the reaction [NSC 680410 results in increased response to oxidative stress], in Bone Marrow, Cell Line (PMID 16481037)
- Bortezomib results in increased response to oxidative stress, in Embryo, Mammalian, Fibroblasts (PMID 15509775)
- Bortezomib results in increased response to oxidative stress, in Bone Marrow, Cell Line (PMID 16481037)
- CEBPB protein alternative form promotes the reaction [[Chloroquine co-treated with Bortezomib] results in increased T cell migration], in Mammary Glands, Animal, Cell Line, Tumor (PMID 30482226)
- [Chloroquine co-treated with Bortezomib] results in increased T cell migration, in Mammary Glands, Animal, Cell Line, Tumor (PMID 30482226)
- Doxorubicin promotes the reaction [CEBPB protein alternative form promotes the reaction [[Chloroquine co-treated with Bortezomib] results in increased T cell migration]], in Mammary Glands, Animal, Cell Line, Tumor (PMID 30482226)
